L-arginine degradation via AST pathway in Pseudomonas aeruginosa (strain LESB58)

Class: Amino-acid degradation

Sub-pathway: L-glutamate and succinate from L-arginine
Step 2 of 5: N-succinylarginine dihydrolase, gene astB (PLES_44171), UniProt B7UY35, EC 3.5.3.23
  N(2)-succinyl-L-arginine + 2 H2O + 2 H(+) = N(2)-succinyl-L-ornithine + 2 NH4(+) + CO2 [RHEA:19533]
  Evidence for the pathway: by sequence model
Step 5 of 5: Succinylglutamate desuccinylase, gene astE (PLES_44151), UniProt B7UY33, EC 3.5.1.96
  N-succinyl-L-glutamate + H2O = L-glutamate + succinate [RHEA:15169]
  Cofactors: Zn(2+)
  Evidence for the pathway: by sequence model
